JPH3 (junctophilin 3)
Signalling relations curated in SPIKE. Organism: Homo sapiens.

Interacts with: STK24 (Y2H) [PMID 17145710, 17353931]; SMAD3 [PMID 15527767]